MNXR136530: rbs_529

Reaction: PtsG-EIIA + SacP-EIIBC-phosphate = PtsG-EIIA-phosphate + SacP-EIIBC
Not balanced or not checked.
Compounds:
- PtsG-EIIA (MNXM6410; seedM:cpd16205)
- SacP-EIIBC-phosphate (MNXM7759; seedM:cpd16159)
- PtsG-EIIA-phosphate (MNXM6411; seedM:cpd16206)
- SacP-EIIBC (MNXM7758; seedM:cpd16158)

The same reaction in each source database:
- ModelSEED rxn11171 (rbs_529): SacP-EIIBC + PtsG-EIIA-phosphate = SacP-EIIBC-phosphate + PtsG-EIIA
